C1y-C8x:O1a-*:C2x+C2x-C8x+C8x; C1z-C8y:C6a-*:C1b+C2x+C2x-C1b+C8x+C8x
KEGG reaction class RC00360 (atom-type changes at the reaction centre, the different atoms and the matched atoms)

Substrate-product pairs
  L-Phenylalanine / L-Arogenate
  Phenylpyruvate / Prephenate

Reactions
  L-Arogenate <=> L-Phenylalanine + H2O + CO2 (R00691)
  Prephenate <=> Phenylpyruvate + H2O + CO2 (R01373)

Pathways
  Phenylalanine, tyrosine and tryptophan biosynthesis (rn00400)
  Metabolic pathways (rn01100)
  Biosynthesis of secondary metabolites (rn01110)
  Biosynthesis of amino acids (rn01230)

Orthologs
  cyclohexadienyl dehydratase [EC:4.2.1.51 4.2.1.91] (K01713)
  prephenate dehydratase [EC:4.2.1.51] (K04518)
  arogenate/prephenate dehydratase [EC:4.2.1.91 4.2.1.51] (K05359)
  chorismate mutase / prephenate dehydratase [EC:5.4.99.5 4.2.1.51] (K14170)
